probable permease of ABC transporter (PA2060)

Organism: Pseudomonas aeruginosa PAO1
Location: Cytoplasmic Membrane
General function: transport